Pathway figure: Development and Challenges of Diclofenac-Based Novel Therapeutics: Targeting Cancer and Complex Diseases
Paper: Development and Challenges of Diclofenac-Based Novel Therapeutics: Targeting Cancer and Complex Diseases. Ayeman Amanullah, et al. Cancers (Basel). 2022 Sep;14(18):4385. PMC9496891, F3

Caption: Possible and known applications of diclofenac. Diclofenac can act as an analgesic agent by activating transient outward potassium channels in neurons and simultaneously reducing the production of prostaglandins. Diclofenac can also act as a potent inhibitor of oligomerization of β-amyloid fibrils and plaque formation, which can be used in the development of therapies for diseases involving amyloid aggregation. Alternatively, diclofenac also interferes with the activation of glial cells, which may further contribute to its neuroprotective properties. Diclofenac has both inhibitory and inducing effects on cell death under different conditions. Endoplasmic reticulum stress generated by thapsigargin leads to activation of caspases and causes mitochondrial depolarization. Diclofenac suppresses the intrinsic pathway of apoptosis by interfering with caspase activation and mitochondrial depolarization. On the other hand, diclofenac treatment can result in proteasomal dysfunction generating downstream apoptotic signals such as mitochondrial cytochrome c release, causing stimulation of caspases leading to apoptosis. The pathway shown under dotted dual faced arrow curve in the top right shows the role of diclofenac in the inhibition of β-amyloid fibrils and plaque formation. The activation/formation and inhibition are depicted with arrows and blunt heads, respectively. The green color coding on arrows and blunt ends depicts the cell survival, whereas, the red color indicates cell death promoting signals.
